Text mining of the figure suggests these Homo sapiens genes: PIAS1, UBE2I, RNF4, CREBBP, EIF4E, OPN1LW, PAG1, PCBP4, NR1H4, RXRA, RXRB, RXRG

Caption: Proposed model for FXR regulation by concerted actions of CK2 and RNF4. FXR conjugates SUMO2 at accepting Lys-325 following phosphorylation of Ser-327 by CK2 providing the required negative charge for Ubc9 action and full pSuM activity. This process is also optimized with the action of E3 ligase PIAS1 and the presence of FXR agonists such as GW4064 and bile acid CDCA. The process by which FXR agonist seems to first result in receptor de-ubiquitination is not known but enhancement of SUMO2 addition to FXR helps recruiting ubiquitin ligase RNF4 presumably through its recognized SIM motifs. Such recruitment of RNF4 is then required for efficient FXR activation in response to ligand and to transcriptional coactivators, and also promotes FXR ubiquitination and 26S proteasome-mediated degradation. It is proposed that this CK2–RNF4 interplay coordinates an activation-degradation cycling pathway that regulates FXR responsive genes.
Paper: A CK2–RNF4 interplay coordinates non-canonical SUMOylation and degradation of nuclear receptor FXR. Stéphanie Bilodeau, et al. J Mol Cell Biol. 2017 Jun;9(3):195-208. PMC5907841, F8
Pathway figure: Proposed model for FXR regulation by concerted actions of CK2 and RNF4
